Organism: Escherichia coli K-12 MG1655
General function: histidine biosynthetic process
Specific function: This protein is involved in the attenuation mechanism for the control of the expression of the his operon structural genes.

Gene Ontology:
Function: histidine biosynthetic process

Protein: His operon leader peptide (hisL, b2018, UniProt P60995)